Regulated entity: COL11A1
Type: protein
Organism: Homo sapiens
Identifier: P12107
Protein name: Collagen alpha-1(XI) chain

Curated causal relations that act on it:
- EGR1 (Early growth response protein 1) increases the expression of COL11A1 by transcriptional regulation (indirect).
  Evidence (PMID 21931594; Homo sapiens; Regulation): Egr-1 induced a time-dependent ECM gene expression program, with the number of ECM genes increasing >2.5-fold (from 16 to 41) between 24 and 48 h. Genes in this group include those coding for multiple collagens (COL4A1, COL4A2, COL11A1, COL7A1, COL10A1)